pyrimidine ribonucleosides salvage III

Organisms with evidence: Escherichia coli str. K-12 substr. MG1655, Saccharomyces cerevisiae, Klebsiella pneumoniae
Source: MetaCyc

Identifier: PWY-7195
Pathway class: Pyrimidine Nucleotide Salvage; Pyrimidine Ribonucleoside Degradation
Linked pathways: uracil -> pyrimidine nucleobases salvage I
Expected taxonomic range: Archaea; Fungi; Bacteria
Key reactions: cytidine nucleosidase

Steps:
1. cytidine + H2O => D-ribofuranose + cytosine (EC 3.2.2.3; RXN0-361)
   enzyme: cytidine nucleosidase [Escherichia coli], encoded by rihA (b0651), rihC (b0030), rihB (b2162); located in cytosol
   enzyme: cytidine nucleosidase [Saccharomyces cerevisiae], encoded by URH1 (YDR400W); located in nuclear lumen, cytosol
2. cytosine + H2O + H+ => uracil + ammonium (EC 3.5.4.1; CYTDEAM-RXN)
   enzyme: cytosine deaminase [Saccharomyces cerevisiae], encoded by FCY1 (YPR062W); cofactors: Zn2+
   enzyme: cytosine deaminase [Klebsiella pneumoniae], encoded by KPN_00632 (A6T661)
   enzyme: cytosine deaminase [Escherichia coli], encoded by codA (b0337); cofactors: Fe2+; inhibited by hydrogen peroxide, phosphonocytosine, Cu2+ (competitive), Zn2+ (competitive), o-phenanthroline; located in cytosol
   enzyme: cytosine deaminase, encoded by codA

Genes (7): rihA, rihC, rihB, URH1, FCY1, KPN_00632, codA
